Causal activity model. Organism: Mus musculus.

1. activity of Fkrp [mutant phenotype: PMID 29320543]
   is causally upstream of or within skeletal muscle tissue regeneration [mutant phenotype: PMID 29320543]

2. activity of Fkrp [mutant phenotype: PMID 29320543]
   is causally upstream of or within striated muscle cell differentiation [mutant phenotype: PMID 29320543]

3. activity of Fkrp [mutant phenotype: PMID 29320543]
   is causally upstream of or within step 4 (glycoprotein biosynthetic process) [mutant phenotype: PMID 29320543]

4. glycoprotein biosynthetic process

5. activity of Fkrp [mutant phenotype: PMID 29320543]
   is causally upstream of or within gene expression [mutant phenotype: PMID 29320543]

Gene products: Fkrp

Model: Fkrp mouse PMID:29320543